Pathway figure: Underlying signaling cascade of TRPC6 in ischemic stroke
Paper: Novel Targets for Stroke Therapy: Special Focus on TRPC Channels and TRPC6. Lu Liu, et al. Front Aging Neurosci. 2020;12:70. PMC7093711, FIGURE 2
Automatic matches of the figure's words to Homo sapiens gene names (unchecked): TRPC6, ATF2, CREB5, CREB3, CREB3L3, ATF1, CREB1, CREM, CREB3L2, CREB3L1, CREB3L4, NFKB1, NFKB2, REL, RELA, RELB

Caption: Underlying signaling cascade of TRPC6 in ischemic stroke. TRPC6/Ca2+/CAMKIV/CREB pathway is closely involved in the pathophysiological mechanism of cerebral IR injury. TRPC6: transient receptor potential canonical channel 6; Ca2+: calcium; CAMKIV: Ca2+/calmodulin-dependent kinase IV; CREB: cAMP-response element binding protein; NF-κB: nuclear factor (NF)-κB.
